MNXR160176: reaction in the MetaNetX namespace

Reaction: Holo[acp] (MNXM1093092) + 3-oxo-decanoyl-[acp] (MNXM1093446) + CO2 (MNXM13) = Malonyl acyl carrier protein (MNXM1093341) + Octanoyl acyl carrier protein (MNXM1093477)
Not balanced or not checked.

The same reaction in each source database:
- BiGG OM3O: CO2 CO2 + Holo[acp] + 3-oxo-decanoyl-[acp] = H+ + Malonyl acyl carrier protein + Octanoyl acyl carrier protein
